Relations of Homo sapiens NUDT13 in Comparative Toxicogenomics Database, through Pathway Commons

NUDT13 is affected by Gold [PMID 36057382]; N-Nitrosopyrrolidine [PMID 32234424]; Resveratrol [PMID 23557933]; aflatoxin B1 [PMID 22100608]; all-trans-retinoic acid [PMID 23724009]; benzo[a]pyrene [PMID 20106945]; bisphenol A [PMID 26364221, 29275510, 31601247]; cisplatin [PMID 27392435]; cobalt dichloride [PMID 19320972]; cyclosporin A [PMID 20106945, 25562108]; ethyl methanesulfonate [PMID 23649840]; methyl methanesulfonate [PMID 23649840]; paracetamol [PMID 29067470]; sunitinib [PMID 31533062]; temozolomide [PMID 31758290]; trichostatin A [PMID 24935251]; tunicamycin [PMID 29453283]; urethane [PMID 28818685].